Organism: Mus musculus

Receptors in cell-cell communication lists:
Egfr (Epidermal growth factor receptor): listed by Yuzwa 2016

Ligand: EPG